Relations of Homo sapiens SHCBP1 in Comparative Toxicogenomics Database, through Pathway Commons
This database curates links between chemicals and genes. Its gene-to-gene pairs are inferred by rule, often only because both genes are linked to the same chemical, so the cited papers may not show a direct effect.

SHCBP1 has its expression controlled by INS [PMID 28628672].
SHCBP1 has its state changed by AQP7 [PMID 11972053, 32406909]; AQP9 [PMID 11972053, 19341753, 32406909]; AS3MT [PMID 28537708, 32406909]; CTSL [PMID 23968587, 32406909]; GSTO1 [PMID 16930657, 32406909]; PNP [PMID 12928150, 19248796, 32406909]; SLCO1B1 [PMID 16479312, 32406909].
SHCBP1 is affected by 17beta-estradiol [PMID 18310284, 19167446, 20106945]; 2,3,7,8-tetrachlorodibenzodioxine [PMID 20106945, 32109520]; 2-palmitoylglycerol [PMID 37199045]; 3-isobutyl-1-methyl-7H-xanthine [PMID 28628672]; CGP 52608 [PMID 28238834]; DDT [PMID 25014179]; Dasatinib [PMID 20579391]; Enterolactone [PMID 19167446]; FR900359 [PMID 37730182]; MeIQx [PMID 20816883]; N(alpha)-methyl-L-tryptophan [PMID 31054353]; N-Nitrosopyrrolidine [PMID 32234424]; Resveratrol [PMID 19167446]; aflatoxin B1 [PMID 20106945]; all-trans-retinoic acid [PMID 33167477]; antimycin A [PMID 33512557]; aristolochic acid A [PMID 33212167]; arsenite(3-) [PMID 32406909]; azathioprine [PMID 22623647]; benzo[a]pyrene [PMID 20064835, 20106945, 21569818, 22316170, 32234424, 32417428]; benzo[a]pyrene diol epoxide I [PMID 20018196, 20382639]; bisphenol A [PMID 28628672, 29275510, 31601247]; calcitriol [PMID 21592394]; chloropicrin [PMID 26352163, 28476498]; cisplatin [PMID 21858171, 27392435, 27594783].
SHCBP1 is affected by cobalt dichloride [PMID 19376846]; copper(II) sulfate [PMID 19549813]; cosmetic [PMID 33325755]; coumestrol [PMID 19167446]; cyclosporin A [PMID 20106945, 21632981]; deoxynivalenol [PMID 31863870]; dexamethasone [PMID 28628672]; dioxygen [PMID 26516004]; fenpyroximate [PMID 33512557]; flame retardant [PMID 33325755]; folic acid [PMID 24657277]; hydrogen peroxide [PMID 21179406]; indometacin [PMID 28628672]; ivermectin [PMID 32959892]; kojic acid [PMID 16595896]; lucanthone [PMID 21148553]; methamphetamine [PMID 25290377, 28341135]; methotrexate [PMID 24657277]; methylparaben [PMID 31745603]; paracetamol [PMID 22230336]; perfluorooctanoic acid [PMID 33325755, 36326898]; phenethyl isothiocyanate [PMID 26678675]; phytoestrogen [PMID 18310284, 33325755]; piroxicam [PMID 21858171]; plasticiser [PMID 33325755].
SHCBP1 is affected by progesterone [PMID 18070364, 19690047, 21795739, 23012394]; propanal [PMID 26079696]; rotenone [PMID 33512557]; silicon dioxide [PMID 23806026, 34973136]; sodium arsenite [PMID 29301061]; sunitinib [PMID 31533062]; tebufenpyrad [PMID 33512557]; testosterone [PMID 21592394]; valproic acid [PMID 23179753, 27188386, 28001369].
SHCBP1 is in a complex with G3BP1; RORA.